CRYZ
Organism: Homo sapiens
Identifier: Q08257
Protein name: Zeta-crystallin

Regulation collected from pathway and interaction resources:
1. TP53 (Cellular tumor antigen p53) inhibits CRYZ [SPIKE; PMID 18431400]
2. Signalling regulators without a cited paper, each activates CRYZ: CREB1, FOS, FXYD2, JUN, NFE2L2 [Wang]
3. AR (Androgen receptor) regulates transcription of CRYZ [HTRIdb; PMID 20610535]
4. Transcription factors without a cited paper, each regulates transcription of CRYZ: ESR1 [PAZAR, RegNetwork, TRED, DoRothEA confidence A]

Intercellular roles and location: intracellular